OR56A5 (Homo sapiens): relations recorded in Comparative Toxicogenomics Database

OR56A5 is affected by aflatoxin B1 [PMID 27153756]; all-trans-retinoic acid [PMID 33167477]; benzo[a]pyrene [PMID 27901495]; valproic acid [PMID 29154799].